Organism: Vesicomyosocius okutanii subsp. Calyptogena okutanii (strain HA)

Member: Phosphate acyltransferase, gene plsX (COSY_0447), UniProt A5CWU8, EC 2.3.1.274
  a fatty acyl-[ACP] + phosphate = an acyl phosphate + holo-[ACP] [RHEA:42292]
  Location: Cytoplasm
  Evidence for the pathway: by sequence model

Pathway: phospholipid metabolism (lipid metabolism) in Vesicomyosocius okutanii subsp. Calyptogena okutanii (strain HA).
